MNXR136715: R06585

Reaction: (Z)-(4-hydroxyphenyl)acetaldehyde oxime + CO2 + NADP(+) + 2 H2O = 2 H(+) + N-hydroxy-L-tyrosine + O2 + NADPH
Mass and charge balanced.
Compounds:
- (Z)-(4-hydroxyphenyl)acetaldehyde oxime (MNXM1370908; chebi:15667), C8H9NO2, charge 0, SMILES O/N=C\CC1=CC=C(O)C=C1
- CO2 (MNXM13; chebi:16526), CO2, charge 0, SMILES O=C=O
- NADP(+) (MNXM5; chebi:58349), C21H25N7O17P3, charge -3, SMILES NC(=O)C1=CC=C[N+]([C@@H]2O[C@H](COP(=O)([O-])OP(=O)([O-])OC[C@H]3O[C@@H](N4C=NC5=C4N=CN=C5N)[C@H](OP(=O)([O-])[O-])[C@@H]3O)[C@@H](O)[C@H]2O)=C1
- H2O (WATER; mnx:WATER), H2O, charge 0, SMILES [H]O[H]
- H(+) (MNXM1; mnx:PROTON), H, charge 1, SMILES [H+]
- N-hydroxy-L-tyrosine (MNXM731390; chebi:58547), C9H10NO4, charge -1, SMILES O=C([O-])[C@H](CC1=CC=C(O)C=C1)NO
- O2 (MNXM735438; chebi:15379), O2, charge 0, SMILES O=O
- NADPH (MNXM738702; chebi:57783), C21H26N7O17P3, charge -4, SMILES NC(=O)C1=CN([C@@H]2O[C@H](COP(=O)([O-])OP(=O)([O-])OC[C@H]3O[C@@H](N4C=NC5=C4N=CN=C5N)[C@H](OP(=O)([O-])[O-])[C@@H]3O)[C@@H](O)[C@H]2O)C=CC1
EC numbers: 1.14.13.41 (Transferred entry: 1.14.14.36)

The same reaction in each source database:
- ModelSEED rxn11673 (R06585): NADPH + O2 + 2 H+ + N-Hydroxy-L-tyrosine = 2 H2O + NADP + CO2 + (Z)-4-Hydroxyphenylacetaldehyde-oxime
